Fatty acid oxidation complex subunit alpha (fadB, PA3014); also called Enoyl-CoA hydratase/Delta(3)-cis-Delta(2)-trans-enoyl-CoA isomerase/3-hydroxybutyryl-CoA epimerase, 3-hydroxyacyl-CoA dehydrogenase

Organism: Pseudomonas aeruginosa PAO1
General function: Involved in 3-hydroxyacyl-CoA dehydrogenase activity
Specific function: Catalyzes the formation of an hydroxyacyl-CoA by addition of water on enoyl-CoA. Also exhibits 3-hydroxyacyl-CoA epimerase and 3-hydroxyacyl-CoA dehydrogenase activities. Involved in the aerobic and anaerobic degradation of long-chain fatty acids

Reactions
(6Z,9Z,12Z,15Z,18Z,21Z)-3-Hydroxytetracosahexa-6,9,12,15,18,21-enoyl-CoA <=> (2E,6Z,9Z,12Z,15Z,18Z,21Z)-Tetracosahepta-2,6,9,12,15,18,21-enoyl-CoA + Water
(6Z,9Z,12Z,15Z,18Z)-3-Hydroxytetracosapenta-6,9,12,15,18-enoyl-CoA <=> (2E,6Z,9Z,12Z,15Z,18Z)-Tetracosahexa-2,6,9,12,15,18-enoyl-CoA + Water
(S)-3-hydroxyacyl-CoA + NAD => 3-oxoacyl-CoA + NADH
(3S)-3-hydroxyacyl-CoA => trans-2(or 3)-enoyl-CoA + Water
3-Hydroxybutyryl-CoA => (R)-3-hydroxybutanoyl-CoA
(3S)-3-Hydroxyacyl-CoA <=> trans-2,3-Dehydroacyl-CoA + trans-3-Enoyl-CoA + Water
(3S)-3-Hydroxyacyl-CoA + NAD <=> 3-Oxoacyl-CoA + NADH + Hydrogen ion
trans-2-cis-5-dienoyl-CoA => trans-3-cis-5-dienoyl-CoA
Trans-3-enoyl-CoAs => TRANS-D2-ENOYL-COA
PAMDB120070 => PAMDB120059
PAMDB110396 => PAMDB110395
D-3-HYDROXYACYL-COA => L-3-HYDROXYACYL-COA
L-3-HYDROXYACYL-COA + NAD+ => 3-KETOACYL-COA + NADH + Hydrogen ion
D-3-HYDROXYACYL-COA => Cis-2-enoyl-CoAs + Water
Long-Chain-3S-Hydroxyacyl-CoAs + NAD+ => Long-Chain-oxoacyl-CoAs + NADH + Hydrogen ion
L-3-HYDROXYACYL-COA => TRANS-D2-ENOYL-COA + Water
Long-Chain-3S-Hydroxyacyl-CoAs => Long-Chain-Trans-23-Dehydroacyl-CoA + Water
CIS-DELTA3-ENOYL-COA => TRANS-D2-ENOYL-COA

Metabolites
(2E)-5-Methylhexa-2,4-dienoyl-CoA; (2E)-Decenoyl-CoA; (2E)-Dodecenoyl-CoA; (2E)-Hexadecenoyl-CoA; (2E)-Octenoyl-CoA; (2E)-Tetradecenoyl-CoA; (3S)-3-Hydroxyadipyl-CoA; (3Z)-Dodec-3-enoyl-CoA; (S)-3-Hydroxybutanoyl-CoA; (S)-3-Hydroxydodecanoyl-CoA; (S)-3-Hydroxyhexadecanoyl-CoA; (S)-3-Hydroxyisobutyryl-CoA; (S)-3-Hydroxyoctadecanoyl-CoA; (S)-3-Hydroxytetradecanoyl-CoA; (S)-Hydroxydecanoyl-CoA; (S)-Hydroxyhexanoyl-CoA; (S)-Hydroxyoctanoyl-CoA; (S)-Methylmalonic acid semialdehyde; 2-Methylacetoacetyl-CoA; 3-Hydroxy-5-methylhex-4-enoyl-CoA; 3-Hydroxybutyryl-CoA; 3-Hydroxyisovaleryl-CoA; 3-Methylcrotonyl-CoA; 3-Oxoadipyl-CoA; 3-Oxodecanoyl-CoA; 3-Oxododecanoyl-CoA; 3-Oxohexadecanoyl-CoA; 3-Oxohexanoyl-CoA; 3-Oxooctadecanoyl-CoA; 3-Oxooctanoyl-CoA; 3-Oxotetradecanoyl-CoA; 5-Carboxy-2-pentenoyl-CoA; 5-Methyl-3-oxo-4-hexenoyl-CoA; Acetoacetyl-CoA; Acrylyl-CoA; Crotonoyl-CoA; Hydrogen ion; Methacrylyl-CoA; NAD; NADH; Octadecenoyl-CoA (N-C18:1CoA); Tiglyl-CoA; trans,cis-Lauro-2,6-dienoyl-CoA; trans-2-Hexenoyl-CoA; Trans-Octadec-2-enoyl-CoA; Water

Gene Ontology
Component: fatty acid beta-oxidation multienzyme complex; macromolecular complex; protein complex
Function: 3-hydroxyacyl-CoA dehydrogenase activity; 3-hydroxybutyryl-CoA epimerase activity; binding; carbon-oxygen lyase activity; catalytic activity; coenzyme binding; cofactor binding; dodecenoyl-CoA delta-isomerase activity; enoyl-CoA hydratase activity; hydro-lyase activity; intramolecular oxidoreductase activity; intramolecular oxidoreductase activity, transposing C=C bonds; isomerase activity; lyase activity; oxidoreductase activity; oxidoreductase activity, acting on CH-OH group of donors; oxidoreductase activity, acting on the CH-OH group of donors, NAD or NADP as acceptor; racemase and epimerase activity; racemase and epimerase activity, acting on hydroxy acids and derivatives
Process: carboxylic acid metabolic process; cellular metabolic process; fatty acid catabolic process; fatty acid metabolic process; lipid catabolic process; lipid metabolic process; metabolic process; monocarboxylic acid metabolic process; organic acid metabolic process; oxidation reduction; oxoacid metabolic process; primary metabolic process